Possible Homo sapiens genes, matched automatically to the figure's text: PTEN, PDK1, GRB2, BRAF, MDM2, BAD, FOXO3, MTOR

Caption: The PI3K/Akt pathway is activated either by the p85 PI3K regulatory subunit binding to an activated tyrosine residue on the activated growth factor receptor or via interaction with Ras. Both result in the membrane localization of PI3K. Some of the downstream effects of activation of PI3K pathway are shown. PIP2 is phosphorylated by PI3K to create PIP3 which promotes membrane localization of PDK1 through its PH domain. PDK1 then phosphorylates and activates Akt. Proteins activated by S/T phosphorylation induced by the PI3K/Akt pathway are indicated by a clear circle with a black P. Proteins inactivated by S/T phosphorylation induced by the PI3K/Akt pathway are shown in black circles with white P. Note that depending on the phosphorylation residue, some proteins can either be activated or inactivated by phosphorylation. Transcription factors are indicated by diamonds are similarly marked. Phosphatases are indicated in squares and those which inhibit activity are indicated in black rectangles (PTEN & SHIP) while the PP2A phosphatase which activates Raf is shown in a white rectangle. Arrows from phosphatases to the regulatory phosphates are indicated in open arrows.
Paper: ROLES OF THE RAF/MEK/ERK PATHWAY IN CELL GROWTH, MALIGNANT TRANSFORMATION AND DRUG RESISTANCE. James A. McCubrey, et al. Biochim Biophys Acta. ;1773(8):1263-1284. PMC2696318, Figure 3
Pathway figure: ROLES OF THE RAF/MEK/ERK PATHWAY IN CELL GROWTH, MALIGNANT TRANSFORMATION AND DRUG RESISTANCE
